17 reactions in ModelSEED biochemistry, ordered through shared intermediates.

1. rxn17540 | N-acetylgalactosaminyltransferase I | UDP-N-acetyl-D-galactosamine + GLUCURONYL-ETCETERA-GALACTOSYLPROTEOGLYC <=> UDP + H+ + ACETYL-ETCETERA-GALACTOSYLPROTEOGLYCAN | EC 2.4.1.174
2. rxn17619 | UDP-D-xylose:core protein xylosyltransferase | UDP-xylose + Core-Protein-L-Serine <=> UDP + H+ + Core-Protein-L-Ser-Xyl | EC 2.4.2.26
3. rxn17511 | UDP-galactose:O-beta-D-xylosylprotein 4-beta-D-galactosyltransferase | UDP-galactose + Core-Protein-L-Ser-Xyl <=> UDP + H+ + CPD-8202 | EC 2.4.1.133
4. rxn17513 | galactosyltransferase II | UDP-galactose + CPD-8202 <=> UDP + H+ + Gal-Gal-Xyl-Proteins | EC 2.4.1.134
5. rxn17515 | glucuronosyltransferase I | UDPglucuronate + Gal-Gal-Xyl-Proteins <=> UDP + H+ + GlcA-Gal-Gal-Xyl-Proteins | EC 2.4.1.135
6. rxn44129 | unnamed reaction | GlcA-Gal-Gal-Xyl-Proteins + UDP-GalNAc <=> UDP + H+ | EC 2.4.1.174
7. rxn19304 | chondroitin sulfotransferase | 3-phosphoadenylylsulfate + Chondroitin-N-acetyl-galactosamines <=> Adenosine 3-5-bisphosphate + H+ + CHONDROITIN-4-SULFATE | EC 2.8.2.5
8. rxn24530 | N-acetylgalactosamine 4-sulfate 6-O-sulfotransferase | 3-phosphoadenylylsulfate + CHONDROITIN-4-SULFATE <=> Adenosine 3-5-bisphosphate + H+ + CHONDROITIN-46-DISULFATE | EC 2.8.2.33
9. rxn19306 | terminal 6-sulfotransferase | 3-phosphoadenylylsulfate + Chondroitin-N-acetyl-galactosamines <=> Adenosine 3-5-bisphosphate + H+ + Chondroitin-GalNAc-6S | EC 2.8.2.17
10. rxn21947 | [chondroitin sulfate]-D-glucuronyl 2-Osulfotransferase | 3-phosphoadenylylsulfate + Chondroitin-D-glucuronates <=> Adenosine 3-5-bisphosphate + H+ + Chondroitin-sulfate-GlcA2S | EC 2.8.2.-
11. rxn42167 | unnamed reaction | UDP-GalNAc + GlcA-GalNAc-GlcA-Gal-Gal-Xyl-Proteins <=> UDP + H+ + GalNAc-GlcA-GalNAc-GlcA-Gal-Gal-Xyl-Pr | EC 2.4.1.175
12. rxn43090 | unnamed reaction | GalNAc-GlcA-GalNAc-GlcA-Gal-Gal-Xyl-Pr <=> CHONDROITIN
13. rxn44977 | unnamed reaction | UDPglucuronate + GalNAc-GlcA-Gal-Gal-Xyl-Proteins <=> UDP + H+ | EC 2.4.1.226
14. rxn47722 | unnamed reaction | UDP-xylose + Protein-L-serines <=> UDP + H+ + Core-Protein-L-Ser-Xyl | EC 2.4.2.26
15. rxn42169 | unnamed reaction | Core-Protein-L-Ser-Xyl + UDP-D-galactopyranose <=> UDP + H+ + CPD-8202 | EC 2.4.1.133
16. rxn46985 | unnamed reaction | CPD-8202 + UDP-D-galactopyranose <=> UDP + H+ + Gal-Gal-Xyl-Proteins | EC 2.4.1.134
17. rxn43956 | unnamed reaction | UDPglucuronate + Gal-Gal-Xyl-Proteins <=> UDP + H+ | EC 2.4.1.135

These steps belong to the MetaCyc pathway chondroitin sulfate biosynthesis.
Classes: Glycosaminoglycan Biosynthesis; Polysaccharide Biosynthesis; Glycan Biosynthesis; Glycan Pathways; Carbohydrate Biosynthesis
Contains: chondroitin biosynthesis; chondroitin sulfate biosynthesis (late stages); glycosaminoglycan-protein linkage region biosynthesis